Source: MetaCyc pathway diagram

Processes:
1. H2O + CTP => H+ + CDP + phosphate
   catalysed by: nucleoside-triphosphatase [chloroplast inner membrane] (needs or is activated by Mg2+ [chloroplast inner membrane], Mn2+ [chloroplast inner membrane]) (inhibited by vanadate [chloroplast inner membrane], ADP [chloroplast inner membrane], diphosphate [chloroplast inner membrane], NaF [chloroplast inner membrane]); NTPase; aq_1292
2. CDP + a reduced thioredoxin => an oxidized thioredoxin + dCDP + H2O
   catalysed by: ribonucleoside-diphosphate reductase (AT3G23580, AT2G21790); NrdJ (needs or is activated by Mg2+, adenosylcobalamin, dATP, Ca2+); RDPR-I (NrdB, NrdA); ribonucleotide reductase (NrdA, NrdB) (needs or is activated by ATP, Mg2+, L-dithiothreitol) (inhibited by hydroxyurea, dATP); ribonucleoside-diphosphate reductase (ribonucleoside-diphosphate reductase, small subunit R4, ribonucleoside-diphosphate reductase, small subunit R2, ribonucleoside-diphosphate reductase, large subunit R1)
3. a reduced NrdH glutaredoxin-like protein + CDP => an oxidized NrdH glutaredoxin-like protein + H2O + dCDP
   catalysed by: ribonucleoside-diphosphate reductase 2 (NrdF, NrdE)
4. dCDP + ATP => ADP + dCTP
   catalysed by: Adk; nucleoside diphosphate kinase (NDK A, NDK B); nucleoside diphosphate kinase; AT4G09320; Ndk
5. formate + CTP + H+ => H2O + CO2 + dCTP
   catalysed by: NrdD (needs or is activated by ATP, Zn2+) (inhibited by dATP)
6. H2O + H+ + dCTP => dUTP + ammonium
   catalysed by: Dcd (inhibited by dTTP, phosphate, dUTP); Dcd
7. UDP + a reduced NrdH glutaredoxin-like protein => H2O + an oxidized NrdH glutaredoxin-like protein + dUDP
   catalysed by: ribonucleoside-diphosphate reductase 2 (NrdF, NrdE)
8. a reduced thioredoxin + UDP => an oxidized thioredoxin + H2O + dUDP
   catalysed by: ribonucleoside-diphosphate reductase (AT3G23580, AT2G21790); RDPR-I (NrdB, NrdA); ribonucleoside-diphosphate reductase (ribonucleoside-diphosphate reductase, small subunit R4, ribonucleoside-diphosphate reductase, small subunit R2, ribonucleoside-diphosphate reductase, large subunit R1)
9. dUDP + ATP => ADP + dUTP
   catalysed by: nucleoside diphosphate kinase (NDK A, NDK B); Ndk; nucleoside diphosphate kinase; AT4G09320
10. UTP + formate + H+ => dUTP + CO2 + H2O
   catalysed by: NrdD (needs or is activated by ATP) (inhibited by dATP)
11. H2O + dUTP => dUMP + H+ + diphosphate
   catalysed by: NudI; Dut (needs or is activated by Mg2+) (inhibited by 2'-deoxyuridine 5'-α,β-imido-diphosphate, dUMP); AT3G46940; Dut (needs or is activated by Zn2+) (inhibited by EGTA, o-phenanthroline, EDTA); mitochondrial deoxyuridine 5'-triphosphate nucleotidohydrolase
12. a 5,10-methylenetetrahydrofolate + dUMP => a 7,8-dihydrofolate + dTMP
   catalysed by: thymidylate synthase; ThyA (inhibited by 1843U89, F-dUMP); TS; dihydrofolate reductase/thymidylate synthase; ThyA (needs or is activated by Mg2+, 2-mercaptoethanol) (inhibited by (-)5,10-methylene-5,6,7,8-tetrahydrofolate); dihydrofolate reductase / thymidylate synthase
13. ATP + dTMP => ADP + dTDP
   catalysed by: TMPK (needs or is activated by Mg2+) (inhibited by 3'-azido-3'-deoxythymidine 5'-phosphate); YJR057W; Tmk (needs or is activated by Mg2+) (inhibited by dUMP, 5-iodo-2'-dUMP, Na+, ammonium, dCTP, dTTP, K+, ATP); thymidylate kinase; AT5G59440
14. ATP + dTDP => ADP + dTTP
   catalysed by: nucleoside diphosphate kinase (NDK A, NDK B); Adk; Ndk; nucleoside diphosphate kinase; AT4G09320

The pathway described above is: superpathway of pyrimidine deoxyribonucleotides de novo biosynthesis (E. coli)

Identifier: PWY0-166
